Activation of canonical Wnt signalling pathway in the presence of Wnt signals
Wnt signalling in lung development and diseases. Judit E Pongracz, et al. Respir Res. 2006;7(1):15-15. PMC1397816, F2

Candidate Homo sapiens genes, from OCR of the figure and alias matching: LRP6, LRP5, APC, CTNNB1
